Sugar
KEGG compound C11477

[Reactions]
Sugar phosphate + H2O <=> Sugar + Orthophosphate (R00804, EC 3.1.3.23)
Thioglucoside + H2O <=> Thiol + Sugar (R01237, EC 3.2.1.147)
Protein N(pi)-phospho-L-histidine + Sugar <=> Protein histidine + Sugar phosphate (R03076)

[Comment]
Generic compound in reaction hierarchy

[Cross-references]
PubChem: 13647
